Protein lipoylation via endogenous pathway in Azorhizobium caulinodans (strain ATCC 43989 / DSM 5975 / JCM 20966 / LMG 6465 / NBRC 14845 / NCIMB 13405 / ORS 571)

Class: Protein modification

Sub-pathway: protein N(6)-(lipoyl)lysine from octanoyl-[acyl-carrier-protein]
Step 2 of 2: Lipoyl synthase, gene lipA (AZC_1747), UniProt A8I4L8, EC 2.8.1.8
  [[Fe-S] cluster scaffold protein carrying a second [4Fe-4S](2+) cluster] + N(6)-octanoyl-L-lysyl-[protein] + 2 oxidized [2Fe-2S]-[ferredoxin] + 2 S-adenosyl-L-methionine + 4 H(+) = [[Fe-S] cluster scaffold protein] + N(6)-[(R)-dihydrolipoyl]-L-lysyl-[protein] + 4 Fe(3+) + 2 hydrogen sulfide + 2 5'-deoxyadenosine + 2 L-methionine + 2 reduced [2Fe-2S]-[ferredoxin] [RHEA:16585]
  Cofactors: [4Fe-4S] cluster
  Location: Cytoplasm
  Function: Catalyzes the radical-mediated insertion of two sulfur atoms into the C-6 and C-8 positions of the octanoyl moiety bound to the lipoyl domains of lipoate-dependent enzymes, thereby converting the octanoylated domains into lipoylated derivatives.
  Evidence for the pathway: by sequence model
